AdoMet-dependent heme synthase
Rhea reaction RHEA:56520

Enzyme classification: EC 1.3.98.6, AdoMet-dependent heme synthase
Equation: Fe-coproporphyrin III + 2 S-adenosyl-L-methionine = heme b + 2 5'-deoxyadenosine + 2 L-methionine + 2 CO2
Participants:
- Fe-coproporphyrin III [Fe-coproporphyrin III(4−)]: CHEBI:68438; formula C36H32FeN4O8, charge -4; SMILES CC1=C(CCC(=O)[O-])C2=[N+]3C1=Cc1c(CCC(=O)[O-])c(C)c4n1[Fe-2]31n3c(c(C)c(CCC(=O)[O-])c3=CC3=[N+]1C(=C4)C(C)=C3CCC(=O)[O-])=C2
- 2 x S-adenosyl-L-methionine [S-adenosyl-L-methionine zwitterion]: CHEBI:59789; formula C15H23N6O5S, charge 1; SMILES C[S+](CC[C@H]([NH3+])C(=O)[O-])C[C@H]1O[C@@H](n2cnc3c(N)ncnc32)[C@H](O)[C@@H]1O
- heme b [ferroheme b(2−)]: CHEBI:60344; formula C34H30FeN4O4, charge -2; SMILES C=CC1=C(C)C2=Cc3c(C=C)c(C)c4n3[Fe-2]35n6c(c(C)c(CCC(=O)[O-])c6=CC6=[N+]3C(=C4)C(C)=C6CCC(=O)[O-])=CC1=[N+]25
- 2 x 5'-deoxyadenosine: CHEBI:17319; formula C10H13N5O3, charge 0; SMILES C[C@H]1O[C@@H](n2cnc3c(N)ncnc32)[C@H](O)[C@@H]1O
- 2 x L-methionine [L-methionine zwitterion]: CHEBI:57844; formula C5H11NO2S, charge 0; SMILES CSCC[C@H]([NH3+])C(=O)[O-]
- 2 x CO2 [carbon dioxide]: CHEBI:16526; formula CO2, charge 0; SMILES O=C=O
Reaction SMILES (left to right): CC1=C2/C=C3/C(C)=C(CCC(=O)[O-])C4=[N+]3[Fe-2]35N2C(=C1CCC(=O)[O-])/C=C1/C(C)=C(CCC(=O)[O-])C(=[N+]13)/C=C1/C(C)=C(CCC(=O)[O-])C(=C4)N15.C[S+](CC[C@H]([NH3+])C(=O)[O-])C[C@H]1O[C@@H](N2C=NC3=C2N=CN=C3N)[C@H](O)[C@@H]1O.C[S+](CC[C@H]([NH3+])C(=O)[O-])C[C@H]1O[C@@H](N2C=NC3=C2N=CN=C3N)[C@H](O)[C@@H]1O>>C=CC1=C(C)/C2=C/C3=C(C=C)C(C)=C4/C=C5/C(C)=C(CCC(=O)[O-])C6=[N+]5[Fe-2]5(N43)N3C(=C6)C(CCC(=O)[O-])=C(C)/C3=C/C1=[N+]25.C[C@H]1O[C@@H](N2C=NC3=C(N)N=CN=C32)[C@H](O)[C@@H]1O.C[C@H]1O[C@@H](N2C=NC3=C(N)N=CN=C32)[C@H](O)[C@@H]1O.CSCC[C@H]([NH3+])C(=O)[O-].CSCC[C@H]([NH3+])C(=O)[O-].O=C=O.O=C=O
Status: approved, chemically balanced.
Cross-references: MetaCyc RXN-15808

Enzymes curated in Swiss-Prot (3 proteins, 3 organisms):
- Methanosarcina barkeri (strain Fusaro / DSM 804): ahbD, AdoMet-dependent heme synthase (Q46CH7; experimental; PMID:24669201)
- Nitratidesulfovibrio vulgaris (strain ATCC 29579 / DSM 644 / CCUG 34227 / NCIMB 8303 / VKM B-1760 / Hildenborough) (Desulfovibrio vulgaris): ahbD, AdoMet-dependent heme synthase (Q72DS4; experimental; PMID:21969545)
- Oleidesulfovibrio alaskensis (strain ATCC BAA-1058 / DSM 17464 / G20) (Desulfovibrio alaskensis): ahbD, AdoMet-dependent heme synthase (Q30Y73; experimental; PMID:21969545)

Literature: PMID:24669201, PMID:21969545
